Text mining of the figure suggests these Homo sapiens genes: WNT1, WNT2, WNT2B, WNT3, WNT3A, WNT4, WNT6, WNT7A, WNT7B, WNT8A, WNT8B, WNT9A, WNT9B, WNT10A, WNT10B, WNT11, WNT16, WNT5A, WNT5B, CTNNB1, PRKAA1, PRKAA2, PRKAB1, PRKAB2, PRKAG1, PRKAG2, PRKAG3, NFKB1, HMOX1

Caption: Mechanisms of gut microbiota-derived gaseous metabolites in bone remodeling. Gut microbial fermentation produces gaseous metabolites that enter circulation and regulate bone homeostasis. H2S (e.g., from Desulfovibrio) promotes osteogenesis via Wnt/β-catenin signaling and inhibits osteoclastogenesis via NF-κB suppression and AMPK-mediated antioxidant effects. NO bidirectionally modulates osteoclast-osteoblast coupling through the cGMP-PKG pathway. NH3 (from proteolytic bacteria) activates osteoclasts and exacerbates bone resorption. CO exerts anti-inflammatory and pro-repair effects via the HO-1 pathway. These mechanisms inform targeted gas-delivery systems (e.g., nano-scaffolds) for treating bone defects and osteoporosis. Abbreviations: AMPK, AMP-activated protein kinase; HO-1, heme oxygenase-1; NF-κB, nuclear factor kappa-light-chain-enhancer of activated B cells.↑: Promotes/increases; ↓: Inhibits/decreases
Paper: Multi-omics reveals circadian regulation of bone homeostasis by gut microbiota metabolites: mechanisms and chronotherapeutic implications. Mingdong Liu, et al. Front Immunol. 2026 May 28;16(NA). PMC13260651, F5
Pathway figure: Gut microbiota-derived gaseous metabolites in bone remodeling
